Organism: Saccharomyces cerevisiae S288C
EC: 2.7.8.15

Function
Catalyzes the initial step in the synthesis of dolichol-P-P-oligosaccharides.

Reactions catalysed
Dolichol phosphate + Uridine diphosphate-N-acetylglucosamine => Uridine 5'-monophosphate +  N-acetyl-α-D-glucosaminyl-diphosphodolichol

Enzyme or complex: UDP-N-acetylglucosamine--dolichyl-phosphate N-acetylglucosaminephosphotransferase (ALG7, UniProt P07286)